Pathway figure: Roles of natural killer cells in the esophageal cancer tumor microenvironment
Paper: Innate Immune Cells in the Esophageal Tumor Microenvironment. Kele Cui, et al. Front Immunol. 2021;12:654731. PMC8113860, F1
Candidate Homo sapiens genes, from OCR of the figure and alias matching: NCAM1, FCGR3A, FCGR3B, IL10, TNF, CD274, PDCD1, NCR1, MME, SLAMF6, NCR3LG1, NCR3, KLRK1

Caption: Roles of natural killer cells in the esophageal cancer tumor microenvironment. (A) Natural killer (NK) cells exert essential anti-tumor functions through degranulation, cytokine release, and activated receptor expression, directly killing esophageal tumor cells in the absence of antigen recognition in the tumor microenvironment (TME). (B) Cancer cells can escape from NK cell immune surveillance in the TME through the PD-1/PD-L1 pathway and the competitive combination of activated NKp30 receptor, expressed on NK cells, by releasing soluble B7-H6 (indicated as sB7-H6). Otherwise, large amounts of H2O2 produced by tumor infiltrated macrophages in the TME are prone to induce CD56dim NK cell apoptosis, while CD56dim NK cells can also transform to a CD56bright phenotype during tumor development, as well as decreasing in number and becoming dysfunctional.
